Pathway figure: Cellular alterations and molecular mechanisms involved in hepatic cystogenesis
Paper: Polycystic liver diseases: advanced insights into the molecular mechanisms. Maria J. Perugorria, et al. Nat Rev Gastroenterol Hepatol. ;11(12):750-761. PMC4526263, F1
Possible Homo sapiens genes, matched automatically to the figure's text: TRPV4, IGF1, CFTR, SEC63, HIF1A, MTOR, CDC25A

Caption: Cellular alterations and molecular mechanisms involved in hepatic cystogenesis. a | The normal structure of both a cholangiocyte and a primary cilium. b | The primary cilium and gene expression levels of key intracellular mediators can be altered in polycystic liver diseases. c | Different growth factors and cytokines stimulate the proliferation of cystic cholangiocytes and endothelial cells in an autocrine and/or paracrine fashion. Moreover, d | oestrogens and e | changes in intracellular calcium and cAMP levels might also induce the proliferation of cystic cholangiocytes. Hepatic cystogenesis is associated with f | alterations in fluid secretion and g | extracellular matrix remodelling. h | Global downregulation of microRNAs occurs in cystic cholangiocytes, which facilitates the proliferation of cystic cholangiocytes. The relative involvement of each pathway in different forms of hepatic cystogenesis has been highlighted in the main body text. The central image is of human liver tissue with cysts. Abbreviations: 17βES, 17β oestradiol; AC, adenylate cyclase; AE2, anion exchanger 2; ANG-1, angiopoetin-1; AQP1, aquaporin 1; cAMP, cyclic adenosine monophosphate; Cdc25A, cell division cycle 25A; Cdks, cyclin dependent kinase; CFTR, cystic fibrosis transmembrane conductance regulator; EPAC, rap guanine nucleotide exchange factor 3; ER, oestrogen receptor; ERα, oestrogen receptor α; ERβ, oestrogen receptor β; ERK1/2, extracellular signal regulated kinase 1/2; Gs, Gs protein; HIF1α, hypoxia inducible factor 1α; IGF1, insulin-like growth factor 1; MEK, mitogen-activated protein kinase kinase 1; miR-15a, microRNA 15a; MMP, matrix metalloproteinase; mTOR, mammalian target of rapamycin; pAKT, phosphorylated v-akt murine thymoma viral oncogene homolog 1; PC-1, polycystin-1; PC-2, polycystin-2; PI3K, phosphatidylinositol 4,5-bisphosphate 3-kinase; PKA, protein kinase A; pmTOR, phosphorylated mTOR; pVEGFR2, phosphorylated vascular endothelial growth factor receptor 2; SEC63, SEC63 homolog; SR, serotonin receptor; TGR5, g-protein coupled bile acid receptor-1; TIE-2, TEK tyrosine kinase; TRPV4, transient receptor potential cation subfamily V member 4; VEGF, vascular endothelial growth factor.
